TPT1P4 (Homo sapiens): relations recorded in Comparative Toxicogenomics Database

TPT1P4 is affected by chloropicrin [PMID 26352163, 28476498].